Pathway: acetyl-CoA biosynthesis
Organism: Bacillus thuringiensis subsp. konkukian (strain 97-27)

Class: Metabolic intermediate biosynthesis

Sub-pathway: acetyl-CoA from acetate
Step 1 of 2: Acetate kinase, gene ackA (BT9727_4371), UniProt Q6HCP0, EC 2.7.2.1
  acetate + ATP = acetyl phosphate + ADP [RHEA:11352]
  Cofactors: Mg(2+), Mn(2+)
  Location: Cytoplasm
  Evidence for the pathway: by sequence model
